hydroperoxyisophosphamide
Phalangeridae, Comparative Toxicogenomics Database, MeSH C012353

Hydroperoxyisophosphamide results in decreased expression of mRNA:
- SLC34A1 (PMID 17003823)

Interactions in context:
- hydroperoxyisophosphamide inhibits the reaction [SLC34A1 protein results in increased transport of Phosphates] (PMID 17003823)
- hydroperoxyisophosphamide results in decreased expression of and results in decreased activity of SLC34A1 protein (PMID 17003823)
